3 malonyl-CoA + acetyl-CoA + 2 H(+) = orsellinate + 3 CO2 + 4 CoA
Rhea reaction RHEA:62972

Left side:
- 3 x malonyl-CoA [malonyl-CoA(5−)]: CHEBI:57384; formula C24H33N7O19P3S, charge -5; SMILES CC(C)(COP(=O)([O-])OP(=O)([O-])OC[C@H]1O[C@@H](n2cnc3c(N)ncnc32)[C@H](O)[C@@H]1OP(=O)([O-])[O-])[C@@H](O)C(=O)NCCC(=O)NCCSC(=O)CC(=O)[O-]
- acetyl-CoA [acetyl-CoA(4−)]: CHEBI:57288; formula C23H34N7O17P3S, charge -4; SMILES CC(=O)SCCNC(=O)CCNC(=O)[C@H](O)C(C)(C)COP(=O)([O-])OP(=O)([O-])OC[C@H]1O[C@@H](n2cnc3c(N)ncnc32)[C@H](O)[C@@H]1OP(=O)([O-])[O-]
- 2 x H(+) [hydron]: CHEBI:15378; formula H, charge 1; SMILES [H+]
Right side:
- orsellinate [o-orsellinate]: CHEBI:16162; formula C8H7O4, charge -1; SMILES Cc1cc(O)cc(O)c1C(=O)[O-]
- 3 x CO2 [carbon dioxide]: CHEBI:16526; formula CO2, charge 0; SMILES O=C=O
- 4 x CoA [coenzyme A(4−)]: CHEBI:57287; formula C21H32N7O16P3S, charge -4; SMILES CC(C)(COP(=O)([O-])OP(=O)([O-])OC[C@H]1O[C@@H](n2cnc3c(N)ncnc32)[C@H](O)[C@@H]1OP(=O)([O-])[O-])[C@@H](O)C(=O)NCCC(=O)NCCS
Reaction SMILES (left to right): CC(C)(COP(=O)([O-])OP(=O)([O-])OC[C@H]1O[C@@H](N2C=NC3=C2N=CN=C3N)[C@H](O)[C@@H]1OP(=O)([O-])[O-])[C@@H](O)C(=O)NCCC(=O)NCCSC(=O)CC(=O)[O-].CC(C)(COP(=O)([O-])OP(=O)([O-])OC[C@H]1O[C@@H](N2C=NC3=C2N=CN=C3N)[C@H](O)[C@@H]1OP(=O)([O-])[O-])[C@@H](O)C(=O)NCCC(=O)NCCSC(=O)CC(=O)[O-].CC(C)(COP(=O)([O-])OP(=O)([O-])OC[C@H]1O[C@@H](N2C=NC3=C2N=CN=C3N)[C@H](O)[C@@H]1OP(=O)([O-])[O-])[C@@H](O)C(=O)NCCC(=O)NCCSC(=O)CC(=O)[O-].CC(=O)SCCNC(=O)CCNC(=O)[C@H](O)C(C)(C)COP(=O)([O-])OP(=O)([O-])OC[C@H]1O[C@@H](N2C=NC3=C2N=CN=C3N)[C@H](O)[C@@H]1OP(=O)([O-])[O-].[H+].[H+]>>CC1=C(C(=O)[O-])C(O)=CC(O)=C1.O=C=O.O=C=O.O=C=O.CC(C)(COP(=O)([O-])OP(=O)([O-])OC[C@H]1O[C@@H](N2C=NC3=C2N=CN=C3N)[C@H](O)[C@@H]1OP(=O)([O-])[O-])[C@@H](O)C(=O)NCCC(=O)NCCS.CC(C)(COP(=O)([O-])OP(=O)([O-])OC[C@H]1O[C@@H](N2C=NC3=C2N=CN=C3N)[C@H](O)[C@@H]1OP(=O)([O-])[O-])[C@@H](O)C(=O)NCCC(=O)NCCS.CC(C)(COP(=O)([O-])OP(=O)([O-])OC[C@H]1O[C@@H](N2C=NC3=C2N=CN=C3N)[C@H](O)[C@@H]1OP(=O)([O-])[O-])[C@@H](O)C(=O)NCCC(=O)NCCS.CC(C)(COP(=O)([O-])OP(=O)([O-])OC[C@H]1O[C@@H](N2C=NC3=C2N=CN=C3N)[C@H](O)[C@@H]1OP(=O)([O-])[O-])[C@@H](O)C(=O)NCCC(=O)NCCS
Status: approved, chemically balanced.
Cross-references: MetaCyc RXN-18836

Enzymes curated in Swiss-Prot (8 proteins, 8 organisms):
- Acremonium egyptiacum (Oospora egyptiaca): ascC, Non-reducing polyketide synthase ascC (A0A455R5P9; physiological direction left-to-right; experimental; PMID:30952781, PMID:35418536)
- Armillaria mellea (Honey mushroom) (Agaricus melleus): armB, Orsellinic acid synthase armB (I3ZNU9; physiological direction left-to-right; experimental; PMID:23993460)
- Aspergillus nidulans (strain FGSC A4 / ATCC 38163 / CBS 112.46 / NRRL 194 / M139) (Emericella nidulans): orsA, Orsellinic acid synthase (Q5AUX1; physiological direction left-to-right; experimental; PMID:19666480, PMID:20174687)
- Aspergillus terreus (strain NIH 2624 / FGSC A1156): terA, Non-reducing polyketide synthase terA (Q0D1N9; physiological direction left-to-right; experimental; PMID:24816227)
- Beauveria bassiana (strain ARSEF 2860) (White muscardine disease fungus) (Tritirachium shiotae): OpS1, Orsellinic acid synthase (J4UHQ6; physiological direction left-to-right; experimental; PMID:26305932)
- Rhododendron dauricum (Azalea daurica): ORS, Orcinol synthase (A0A2Z5QKZ7; physiological direction left-to-right; experimental; PMID:27729920)
- Stachybotrys bisbyi (Hyalostachybotrys bisbyi): stbA, Non-reducing polyketide synthase stbA (A0A193PS74; physiological direction left-to-right; experimental; PMID:26972702)
- Aspergillus lentulus: terA, Non-reducing polyketide synthase terA (A0AAN4T7F6; physiological direction left-to-right; by similarity)

Literature: PMID:26972702, PMID:27729920, PMID:30952781
